Pathway: CTP biosynthesis via de novo pathway
Organism: Mycobacterium ulcerans (strain Agy99)

Class: Pyrimidine metabolism

Sub-pathway: CTP from UDP
Step 2 of 2: CTP synthase, gene pyrG (MUL_1688), UniProt A0PPA8, EC 6.3.4.2
  UTP + L-glutamine + ATP + H2O = CTP + L-glutamate + ADP + phosphate + 2 H(+) [RHEA:26426]
  L-glutamine + H2O = L-glutamate + NH4(+) [RHEA:15889]
  UTP + NH4(+) + ATP = CTP + ADP + phosphate + 2 H(+) [RHEA:16597]
  Regulation: Allosterically activated by GTP, when glutamine is the substrate; GTP has no effect on the reaction when ammonia is the substrate. The allosteric effector GTP functions by stabilizing the protein conformation that binds the tetrahedral intermediate(s) formed during glutamine hydrolysis. Inhibited by the product CTP, via allosteric rather than competitive inhibition.
  Evidence for the pathway: by sequence model
